tetramycolyl-hexaarabinoside--tdm2--tdm4--tre---Mtb (cpd16996) in ModelSEED biochemistry

formula C369H706O41, charge 0, mass 5790.0

BiGG tmha5

Formed in:
- TRHL + trehalose-dimycolate--alpha-mycolate--methoxymycolate-tdm2 + trehalose-dimycolate--alpha-mycolate--methoxymycolate-tdm4 <=> 2 H2O + tetramycolyl-hexaarabinoside--tdm2--tdm4--tre---Mtb (rxn13541)
Consumed in:
- tetramycolyl-hexaarabinoside--tdm2--tdm4--tre---Mtb <=> tetra-mycolyl-hexa-arabinose-compounds--all (rxn13547)